An enzyme

The enzyme described above: Transferred to 3.4.22.32 and 3.4.22.33
EC 3.4.4.24
Class: Hydrolases > Acting on peptide bonds (peptidases) > Peptidyl peptide hydrolases (deleted sub-subclass)

## Comment
* Transferred entry: now covered by EC 3.4.22.32 (stem bromelain) and EC 3.4.22.33 (fruit bromelain)

## History
* EC 3.4.4.24 created 1965, deleted 1972
